Enzyme: inositol-phosphate phosphatase
EC 3.1.3.25
Class: Hydrolases > Acting on ester bonds > Phosphoric-monoester hydrolases
Systematic name: myo-inositol-phosphate phosphohydrolase
Also called: myo-inositol-1(or 4)-monophosphatase; inositol 1-phosphatase; L-myo-inositol-1-phosphate phosphatase; myo-inositol 1-phosphatase; inositol phosphatase; inositol monophosphate phosphatase; inositol-1(or 4)-monophosphatase; myo-inositol-1(or 4)-phosphate phosphohydrolase; myo-inositol monophosphatase; myo-inositol-1-phosphatase

## Reaction
- myo-inositol phosphate + H2O = myo-inositol + phosphate

## Reactions in KEGG
- Inositol 1-phosphate + H2O <=> myo-Inositol + Orthophosphate (R01185)
- myo-Inositol 4-phosphate + H2O <=> myo-Inositol + Orthophosphate (R01186)
- 1D-myo-Inositol 3-phosphate + H2O <=> myo-Inositol + Orthophosphate (R01187)
- myo-Inositol phosphate + H2O <=> myo-Inositol + Orthophosphate (R07343)

## Substrates
- myo-inositol phosphate; H2O

## Products
- myo-inositol; phosphate

## Pathways
- Streptomycin biosynthesis (map00521)
- Inositol phosphate metabolism (map00562)
- Metabolic pathways (map01100)
- Biosynthesis of secondary metabolites (map01110)

## Comment
- Acts on five of the six isomers of myo-inositol phosphate, all except myo-inositol 2-phosphate, but does not act on myo-inositol bearing more than one phosphate group. It also acts on adenosine 2'-phosphate (but not the 3'- or 5'- phosphates), sn-glycerol 3-phosphate and glycerol 2-phosphate. Two isoforms are known [4].

## Orthologs
- inositol-phosphate phosphatase / L-galactose 1-phosphate phosphatase (VTC4, K10047): Arabidopsis VTC4
- myo-inositol-1(or 4)-monophosphatase (IMPA, suhB, K01092): human IMPA1, IMPA2; budding yeast INM2, INM1; Arabidopsis IMPL1; E. coli suhB
- inositol-phosphate phosphatase / L-galactose 1-phosphate phosphatase / histidinol-phosphatase (IMPL2, K18649): Arabidopsis IMPL2

## History
- EC 3.1.3.25 created 1972, modified 1990, modified 2002, modified 2004

## References
- Eisenberg F Jr. D-myoinositol 1-phosphate as product of cyclization of glucose 6-phosphate and substrate for a specific phosphatase in rat testis. J Biol Chem 242:1375-82 (1967) PMID:4290245
- Gee NS et al. The purification and properties of myo-inositol monophosphatase from bovine brain. Biochem J 249:883-9 (1988) PMID:2833231
- Hallcher LM and Sherman WR. The effects of lithium ion and other agents on the activity of myo-inositol-1-phosphatase from bovine brain. J Biol Chem 255:10896-901 (1980) PMID:6253491
- Yoshikawa T et al. A novel human myo-inositol monophosphatase gene, IMP.18p, maps to a susceptibility region for bipolar disorder. Mol Psychiatry 2:393-7 (1997) PMID:9322233
- Woscholski R and Parker PJ. Inositol phosphatases: constructive destruction of phosphoinositides and inositol phosphates. In: Cockcroft S (ed). Biology of Phosphoinositides. Oxford: Biology of Phosphoinositides; 2000. p. 320-338.
- Ackermann KE et al. Evidence that inositol 1-phosphate in brain of lithium-treated rats results mainly from phosphatidylinositol metabolism. Biochem J 242:517-24 (1987) PMID:3036092
